Organism: Homo sapiens
Type: transporter
Location: Multi-pass membrane protein; Basolateral cell membrane
General function: Involved in transmembrane transport
Specific function: Mediates sodium-independent multispecific organic anion transport. Transport of prostaglandin E2, prostaglandin F2, tetracycline, bumetanide, estrone sulfate, glutarate, dehydroepiandrosterone sulfate, allopurinol, 5-fluorouracil, paclitaxel, L-ascorbic acid, salicylate, ethotrexate, and alpha- ketoglutarate
Domains: MFS_1 (PF07690)

## Associated metabolites
Sodium; Estrone; Estrone sulfate; Prostaglandin E2; Dehydroepiandrosterone; Erythromycin (PMID 15708966, 12065749); Theophylline (PMID 15708966); 4-ene-Valproic acid (PMID 12065749); Allopurinol (PMID 12065749); Cefalotin (PMID 12650826); Cefotaxime (PMID 12650826); Cimetidine (PMID 12065749, 10224140); Methotrexate (PMID 11327718, 9650585); Enalapril (PMID 12065749, 9650585); Oxytetracycline (PMID 11855680); Testosterone (PMID 11779196); Tetracycline (PMID 11855680); Bumetanide (PMID 9650585); Salicylic acid (PMID 12065749, 9650585, 11504818); Zalcitabine (PMID 11504818); Aspirin (PMID 9650585); Ganciclovir (PMID 11861798); Ketoprofen (PMID 9650585, 11504818, 10991954, 12130730); Glyburide (PMID 11504818); Minocycline (PMID 11855680); Probenecid (PMID 12023506, 14978359); Rifampin (PMID 9650585); Clarithromycin (PMID 15708966); Cefamandole (PMID 12650826); Cefoperazone (PMID 12650826, 12065749, 9650585); Cilastatin (PMID 12023506); Cyclic AMP (PMID 11327718); Cholic acid (PMID 9650585); Glutaric acid (PMID 12065749)

## Gene Ontology
Component: integral to membrane; cell part; intrinsic to membrane; membrane part
Function: transmembrane transporter activity; substrate-specific transmembrane transporter activity; ion transmembrane transporter activity; transporter activity
Process: transmembrane transport; ion transport; transport; establishment of localization

## References
PMID 14574404, PMID 19159218, PMID 14702039, PMID 15489334, PMID 11327718, PMID 12023506, PMID 11907186, PMID 11855680, PMID 15901346

Protein: Solute carrier family 22 member 7 (gene SLC22A7, UniProt Q9Y694, HMDBP09068, locus 6p21.1); also called Novel liver transporter, Organic anion transporter 2, hOAT2